Automatic matches of the figure's words to Homo sapiens gene names (unchecked): GNG7, GNB1, GNG3, GAMT, DDIT4, GNG5, GNG4, GNB5, GNG13, GNG10, GNG11, GNB3, GNG8, GNB2, GNB4, SRF, GNG12, GNGT1, GNGT2, TCOF1, SULT1E1, GNG2

Caption: Regulation of Ste12p activity in S. cerevisiae. In response to pheromone, the Fus3 MAPK pathway (Ste11-Ste7-Fus3) relays a phosphorylation signal to reach the Dig1p/2p complex, leading to dissociation and Ste12p phosphorylation. Ste12p homodimerization allows the transcription of mating genes containing PRE sequences. Stimulation by the mating pheromone promotes the SUMOylation of Ste12p. In the case of prolonged pheromone treatment, Ste12p is subjected to degradation through a proteasome-mediated mechanism. Upon phosphorylation by Fus3p, Tec1p is rapidly degraded via a ubiquitin-mediated mechanism (SCF Ub. Ligase). In response to filamentation signals, a phosphorylation cascade is transduced via the Kss1 MAPK pathway (Ste11p-Ste7p-Kss1p), leading to the phosphorylation of Ste12p and the dissociation of the Dig1p/2p complex from FRE sequences. The dimerization of phosphorylated Ste12p with Tec1p allows the transcription of filamentation responsive genes. P, phosphorylation; S, SUMOylation; U, ubiquitination.
Paper: Ste12 and Ste12-Like Proteins, Fungal Transcription Factors Regulating Development and Pathogenicity . Joanne Wong Sak Hoi, et al. Eukaryot Cell. 2010 Apr;9(4):480-485. PMC2863410, F1
Pathway figure: Regulation of Ste12p activity in S
